circRNA-miRNA-mRNA network
circRNA_100859 functions as an oncogene in colon cancer by sponging the miR-217-HIF-1α pathway. Peng Zhou, et al. Aging (Albany NY). 2020 Jul 15;12(13):13338-13353. PMC7377858, F6

circRNA-miRNA-mRNA network. Yellow color represents circRNA_100859, the red color and light-blue color represent miRNA and mRNA, respectively.

Automatic matches of the figure's words to Homo sapiens gene names (unchecked): TOPORS, FIGN, APC, GRP, CORT, GMPS, SPOPL, RERG
